MNXR108458: GTP:mRNA guanylyltransferase

Reaction: GTP + H(+) + (5')ppPur-mRNA = diphosphate + G(5')pppPur-mRNA
Mass and charge balanced.
Compounds:
- GTP (MNXM1103553; chebi:37565), C10H12N5O14P3, charge -4, SMILES NC1=NC2=C(N=CN2[C@@H]2O[C@H](COP(=O)([O-])OP(=O)([O-])OP(=O)([O-])[O-])[C@@H](O)[C@H]2O)C(=O)N1
- H(+) (MNXM1; mnx:PROTON), H, charge 1, SMILES [H+]
- (5')ppPur-mRNA (MNXM92760; keggC:C02100), C15H27O22P4*3, charge 0, SMILES [*][C@@H]1O[C@H](COP(=O)(O)O[C@H]2[C@@H](O)[C@H]([*])O[C@@H]2COP(=O)(O)O[C@H]2[C@@H](O)[C@H]([*])O[C@@H]2COP(=O)(O)OP(=O)(O)O)[C@@H](O)[C@H]1O
- diphosphate (MNXM11; chebi:33019), HO7P2, charge -3, SMILES [H]OP(=O)([O-])OP(=O)([O-])[O-]
- G(5')pppPur-mRNA (MNXM92324; keggC:C02031), C25H39N5O29P5*3, charge 0, SMILES [*][C@@H]1O[C@H](COP(=O)(O)O[C@H]2[C@@H](O)[C@H]([*])O[C@@H]2COP(=O)(O)O[C@H]2[C@@H](O)[C@H]([*])O[C@@H]2COP(=O)(O)OP(=O)(O)OP(=O)(O)OC[C@H]2O[C@@H](N3C=NC4=C3N=C(N)NC4=O)[C@H](O)[C@@H]2O)[C@@H](O)[C@H]1O
EC numbers: 2.7.7.50 (mRNA guanylyltransferase)

The same reaction in each source database:
- KEGG R03828 (GTP:mRNA guanylyltransferase): GTP + (5')ppPur-mRNA <=> Diphosphate + G(5')pppPur-mRNA
- ModelSEED rxn06499 (GTP:mRNA guanylyltransferase; R03828): GTP + (5')ppPur-mRNA = PPi + H+ + G(5')pppR-RNA
